A glycan

Properties
* Mass: 2061.9 (Asn)
* Composition: (Gal)2 (GlcNAc)4 (LFuc)3 (Man)3 (Asn)1

Name of this glycan: (Gal)2 (GlcNAc)4 (LFuc)3 (Man)3 (Asn)1
KEGG glycan G04043

Cross-references
* CCSD
* GlyTouCan: G46503KK
* JCGGDB: JCGG-STR029191
